gossypol biosynthesis

Source: MetaCyc pathway diagram

Processes:
1. (2E,6E)-farnesyl diphosphate => (+)-δ-cadinene + diphosphate
   catalysed by: (+)-δ-cadinene synthase; δ-selinene synthase
2. NADPH + (+)-δ-cadinene + O2 + H+ => NADP+ + H2O + 8-hydroxy-(+)-δ-cadinene
   catalysed by: (+)-δ-cadinene-8-hydroxylase
3. 8-hydroxy-(+)-δ-cadinene => desoxyhemigossypol
4. desoxyhemigossypol + SAM => desoxyhemigossypol-6-methyl ether + SAH + H+
   catalysed by: desoxyhemigossypol-6-O-methyltransferase (inhibited by iodoacetamide, Cu2+, Zn2+, Mn2+, p-chloromercuribenzoate, Co2+)
5. H2O + desoxyhemigossypol-6-methyl ether + O2 => hemigossypol-6-methyl ether + hydrogen peroxide
6. O2 + H2O + desoxyhemigossypol => hemigossypol + hydrogen peroxide
7. A + 2 hemigossypol-6-methyl ether => A(H2) + gossypol-6,6'-dimethyl ether
8. 2 hemigossypol + A => gossypol + A(H2)

Identifier: PWY-5773
